2-Propanol
organism not stated, Comparative Toxicogenomics Database, MeSH D019840

2-Propanol results in decreased activity of protein:
- CYP2E1 (PMID 7710944)
